Organism: Mus musculus
Source: TRRUST v2
Content: regulatory links found by sentence-based text mining and checked by hand

Repressed targets (1):
- Akip1 (A kinase interacting protein 1): PMID 23604637

Transcription factor: Nkx2-9 (NK2 homeobox 9)
